Organism: Saccharomyces cerevisiae S288C
Location: Mitochondrion inner membrane; Multi-pass membrane protein
General function: Involved in antiporter activity
Specific function: Mitochondrial dicarboxylic transporter catalyzing the exchange of dicarboxylic acids like malate and succinate for inorganic phosphate. Required for growth on ethanol and acetate

Pathways:
Aspartate metabolism (PW002375)

Metabolites:
(S)-Malic acid; Succinic acid

Gene Ontology:
Component: cell part; membrane
Function: binding
Process: transport; transmembrane transport; establishment of localization

References:
PMID 9020177, PMID 9169871, PMID 8831951, PMID 9559855, PMID 10027973, PMID 11502005, PMID 14562095, PMID 14562106, PMID 14576278, PMID 15591051

Protein: Mitochondrial dicarboxylate transporter (DIC1, YLR348C, UniProt Q06143); also called DTP, Dicarboxylate carrier 1